hsa-miR-4505
Mus musculus, miRTarBase

Content: experimentally tested microRNA to target interactions; genes are those of the organism named

Weak evidence from HITS-CLIP聽, PMID 24038734 (1):
Igfbp4
